Organism: Homo sapiens

Complexes listed under this subunit:
[this subunit] x4 [PDB; PDB:4zdo, PDB:4zdp, PDB:7mdl, PDB:4zdl, PDB:3hl2, PDB:8g9z]

Subunit: SEPSECS